Possible Homo sapiens genes, matched automatically to the figure's text: SPN, CBS, ADA

Caption: Combinatorial overexpression of pepP‐clpP‐htpX enhances spinosad biosynthesis and remodels the proteome and metabolic network in S. spinosa. (a) Spinosad titer and UHPLC chromatograms of S. spinosa overexpressing the pepP‐clpP‐htpX combination. Statistical significance determined using the t‐test (n = 3). * p< 0.05, ** p< 0.01, *** p< 0.001. (b) Protein abundance profiles of spn biosynthetic genes and selected key enzymes from representative metabolic pathways in the 96 h fermentation broth of D184‐pepP‐clpP‐htpX relative to the parental strain D184 (p< 0.05). (c) Metabolic network diagram for the biosynthesis of spinosad and related acyl‐CoA metabolites based on the KEGG pathway. The pathway map was constructed using quantitative proteomics data from day 4 of D184‐pepP‐clpP‐htpX and D184 strains. Blue nodes represent genes encoding the corresponding proteins, while red arrows indicate proteins with upregulated abundance in D184‐pepP‐clpP‐htpX, and green arrows represent proteins with downregulated abundance. Proteins were considered upregulated (FC ≥ 1.5, p< 0.05) or downregulated (FC ≤ 0.67, p< 0.05)
Paper: Systematic Engineering of Proteases in Saccharopolyspora Spinosa Reveals Synergistic Enhancement of Spinosad Biosynthesis via Substrate Flux Optimization. Duo Jin, et al. Adv Sci (Weinh). 2026 Apr;13(20). PMC13067860, F7
Pathway figure: Combinatorial overexpression of pepP‐clpP‐htpX enhances spinosad biosynthesis and remodels the proteome and metabolic network in S
